Pathway figure: One-carbon metabolism
Paper: Nutritional Influences on One-Carbon Metabolism: Effects on Arsenic Methylation and Toxicity. Roheeni Saxena, et al. Annu Rev Nutr. 2018 Aug 21;38:401-429. PMC6441546, Figure 4
Candidate Homo sapiens genes, from OCR of the figure and alias matching: GAA, AS3MT, MTR, GAMT, MTHFR, SLC19A1

Caption: One-carbon metabolism. FA, arising from fortified foods or nutritional supplements, is reduced to DHF and THF by dihydrofolate reductase. Serine hydroxymethyl-transferase transfers one-carbon units from serine to THF, with PLP as a coenzyme, forming 5,10-methylene-THF. This is either used for the synthesis of thymidylate or reduced to 5-methyl-THF. Dietary folates can enter one-carbon metabolism as 5-methyl-THF. The methyl group of 5-methyl-THF is transferred to homocysteine in a reaction catalyzed by MTR and utilizing B12 as a cofactor, generating methionine and THF. Alternatively, in the liver, betaine can donate a methyl group for the remethylation of homocysteine in a reaction catalyzed by BHMT. Methionine adenosyltransferase enzymes activate methionine to form SAM—the methyl donor for numerous acceptors, including arsenicals, GAA (the precursor to creatine), and DNA—in reactions that involve substrate-specific methyltransferase enzymes. These methylation reactions generate the methylated products and SAH, a potent product inhibitor of most methyltransferases. SAH is hydrolyzed to generate homocysteine, which is either remethylated to regenerate methionine or directed to the transsulfuration pathway and ultimately glutathionine synthesis. Abbreviations: AS3MT, arsenic-3-methyltransferase; BHMT, betaine homocysteine methyltransferase; DHF, dihydrofolate; DMAsV, dimethylarsinic acid; DNMT, DNA methyltransferases; FA, folic acid; GAA, guanidinoacetate; GAMT, guanidinoacetate-N-methyltransferase; InAsIII, arsenite; MMAsIII, monomethylarsonous acid; MMAsV, monomethylarsonic acid; MRP, multidrug resistance proteins; MTR, methionine synthase; PCFT, proton coupled folate transporter; PLP, pyridoxal phosphate; SAH, S-adenosylhomocysteine; SAM, S-adenosylmethionine; SLC19A1, solute carrier family 19 (folate transporter), member 1, also known as RFC1; THF, tetrahydrofolate; TS, thymidylate synthetase.
